Adam23: innate immunity interactions
Curated in InnateDB. Organism: Mus musculus.

- Adam23 interacts with Lgi1 (physical association). enzyme linked immunosorbent assay, brain, PMID 18974846
- Adam23 interacts with Lgi4 (physical association). enzyme linked immunosorbent assay, brain, PMID 18974846
- Adam23 interacts with Prnp (physical association). cross-linking study, PMID 15146195; affinity chromatography technology, PMID 15146195; coimmunoprecipitation, brain, PMID 19477226